3,4',5-trihydroxystilbene biosynthesis in Narcissus pseudonarcissus (Daffodil)

Class: Phytoalexin biosynthesis

Sub-pathway: 3,4',5-trihydroxystilbene from trans-4-coumarate
Step 1 of 2: 4-coumarate-CoA ligase 1, gene 4CL1, UniProt A0A2H5AIX5, EC 6.2.1.12
  (E)-4-coumarate + ATP + CoA => (E)-4-coumaroyl-CoA + AMP + diphosphate [RHEA:19641]
  Evidence for the pathway: by similarity
Step 1 of 2: 4-coumarate-CoA ligase 2, gene 4CL2, UniProt A0A2H5AIY4, EC 6.2.1.12
  (E)-4-coumarate + ATP + CoA => (E)-4-coumaroyl-CoA + AMP + diphosphate [RHEA:19641]
  Function: Produces CoA thioesters of a variety of hydroxy- and methoxy-substituted cinnamic acids, which are used to synthesize several phenylpropanoid-derived compounds, including anthocyanins, flavonoids, isoflavonoids, coumarins, lignin, suberin and wall-bound phenolics.
  Evidence for the pathway: by similarity
